TRAF4
Organism: Homo sapiens
Modification: ubiquitination
Protein name: TNF receptor-associated factor 4

Substrates and sites (the sources may list a subunit or partner of the modifying enzyme):
- SMURF2: Lys119 [SIGNOR; PMID 31076633]